MNXR180424: Acyl-CoA Synthetase

Reaction: diphosphate (MNXM11) + Carbon (MNXM16525) + AMP (MNXM728294) = ATP (MNXM3) + CoA (MNXM727276) + hexadecenoate (MNXM900)
Not balanced or not checked.
Compounds:
- diphosphate (MNXM11; chebi:33019), HO7P2, charge -3, SMILES [H]OP(=O)([O-])OP(=O)([O-])[O-]
- Carbon (MNXM16525; keggC:C06265)
- AMP (MNXM728294; chebi:456215), C10H12N5O7P, charge -2, SMILES NC1=NC=NC2=C1N=CN2[C@@H]1O[C@H](COP(=O)([O-])[O-])[C@@H](O)[C@H]1O
- ATP (MNXM3; chebi:30616), C10H12N5O13P3, charge -4, SMILES NC1=NC=NC2=C1N=CN2[C@@H]1O[C@H](COP(=O)([O-])OP(=O)([O-])OP(=O)([O-])[O-])[C@@H](O)[C@H]1O
- CoA (MNXM727276; chebi:57287), C21H32N7O16P3S, charge -4, SMILES CC(C)(COP(=O)([O-])OP(=O)([O-])OC[C@H]1O[C@@H](N2C=NC3=C2N=CN=C3N)[C@H](O)[C@@H]1OP(=O)([O-])[O-])[C@@H](O)C(=O)NCCC(=O)NCCS
- hexadecenoate (MNXM900; seedM:cpd15237)
EC numbers: 6.2.1.3 (long-chain-fatty-acid--CoA ligase)

The same reaction in each source database:
- ModelSEED rxn33913 (Acyl-CoA Synthetase; JM_Cre_202): ATP + CoA + hexadecenoate = PPi + AMP + C
